Protein: NFATC3 (nuclear factor of activated T cells 3)
Species: Homo sapiens
Database: PhosphoSitePlus regulatory sites
Protein type: DNA-binding; Transcription factor
UniProt: Q12968

Modified sites with a known effect (8):
- S163 phosphorylation: SYRESSLsPSPASSI | function: intracellular localization | process: transcription, inhibited | PMID 9374467
- S165 phosphorylation: RESSLSPsPASSISS | function: intracellular localization | process: transcription, inhibited | PMID 9374467
- T204 phosphorylation: NEAAARFtLGSPLTS | function: intracellular localization | note: cytoplasmic localization (inhibition of nuclear localization) | PMID 9630228
- S207 phosphorylation: AARFTLGsPLTSPGG | function: intracellular localization | note: cytoplasmic localization (inhibition of nuclear localization) | PMID 9630228
- T210 phosphorylation: FTLGSPLtSPGGSPG | function: intracellular localization | note: cytoplasmic localization (inhibition of nuclear localization) | PMID 9630228
- S211 phosphorylation: TLGSPLTsPGGSPGG | function: intracellular localization | note: cytoplasmic localization (inhibition of nuclear localization) | PMID 9630228
- S215 phosphorylation: PLTSPGGsPGGCPGE | function: intracellular localization | note: cytoplasmic localization (inhibition of nuclear localization) | PMID 9630228
- K384 sumoylation: LGSQYPLkKDSCGDQ | function: molecular association, regulation; intracellular localization | process: cell growth, inhibited; cell motility, inhibited | protein binding: GSK3B (induced) | note: DeSUMOylation of NFATc3 by SENP3 promotes PDAC cell proliferation, migration, and invasion; NFATc3 K384 deSUMOylation by SENP3 increases nuclear translocation of NFATc3 by decreasing its interaction with GSK-3? | PMID 35484132
